# N-Acetyl-beta-D-glucosaminyl-1,2-alpha-D-mannosyl-1,6-(N-acetyl-beta-D-glucosaminyl-1,2-alpha-D-mannosyl-1,3)-beta-D-mannosyl-R
KEGG compound C04937

Reactions
- UDP-N-acetyl-alpha-D-glucosamine + alpha-D-Mannosyl-1,6-(N-acetyl-beta-D-glucosaminyl-1,2-alpha-D-mannosyl-1,3)-beta-D-mannosyl-R <=> UDP + N-Acetyl-beta-D-glucosaminyl-1,2-alpha-D-mannosyl-1,6-(N-acetyl-beta-D-glucosaminyl-1,2-alpha-D-mannosyl-1,3)-beta-D-mannosyl-R (R04653, EC 2.4.1.143)
